Reaction: L-proline (MNXM114) + L-glutamate (MNXM741173) + L-tryptophan (MNXM741553) = Tryptophanyl-Glutamyl-Proline (MNXM744931) + 2 H2O (WATER)
Mass and charge balanced.
Compounds:
- L-proline (MNXM114; chebi:60039), C5H9NO2, charge 0, SMILES O=C([O-])[C@@H]1CCC[NH2+]1
- L-glutamate (MNXM741173; chebi:29985), C5H8NO4, charge -1, SMILES [NH3+][C@@H](CCC(=O)[O-])C(=O)[O-]
- L-tryptophan (MNXM741553; chebi:57912), C11H12N2O2, charge 0, SMILES [NH3+][C@@H](CC1=CNC2=C1C=CC=C2)C(=O)[O-]
- Tryptophanyl-Glutamyl-Proline (MNXM744931; biggM:trpglupro), C21H25N4O6, charge -1, SMILES N[C@H](CC1=CNC2=C1C=CC=C2)C(=O)N[C@@H](CCC(=O)[O-])C(=O)N1CCC[C@H]1C(=O)O
- H2O (WATER; mnx:WATER), H2O, charge 0, SMILES [H]O[H]

The same reaction in each source database:
- BiGG: L-Glutamate + L-Proline + L-Tryptophan = 2 H2O H2O + Tryptophanyl-Glutamyl-Proline
- VMH: 2 Water + Tryptophanyl-Glutamyl-Proline => L-glutamate + L-tryptophan + L-proline

Names: Metabolism (Formation/Degradation) of TrpGluPro

Source identifiers: BiGG TRPGLUPROr, VMH TRPGLUPROr
MetaNetX MNXR163057
